Flt3 (MGI:MGI:95559)
Organism: Mus musculus
Type: Gene Ontology causal activity model

Annotated activities:
- Flt3 acts causally upstream of or within lymphoid progenitor cell differentiation [genetic interaction: PMID 7621074]
- Flt3 acts causally upstream of or within lymph node development [mutant phenotype: PMID 20457904]
- Flt3 acts causally upstream of or within negative regulation of tumor necrosis factor production [mutant phenotype: PMID 20457904]
- Flt3 acts causally upstream of or within homeostasis of number of cells within a tissue [mutant phenotype: PMID 20457904]
- Flt3 acts causally upstream of or within myeloid progenitor cell differentiation [genetic interaction: PMID 7621074]
- Flt3 acts causally upstream of or within antigen processing and presentation [mutant phenotype: PMID 20457904]
- Flt3 acts causally upstream of or within cellular response to virus [mutant phenotype: PMID 20457904]
- Flt3 acts causally upstream of or within post-embryonic development [genetic interaction: PMID 22674806]
- Flt3 acts causally upstream of or within negative regulation of cell population proliferation [mutant phenotype: PMID 7919361]
- Flt3 acts causally upstream of or within positive regulation of multicellular organism growth [mutant phenotype: PMID 20457904]
- Flt3 acts causally upstream of or within negative regulation of B cell differentiation [direct assay: PMID 16618805]
- Flt3 acts causally upstream of or within positive regulation of interleukin-12 production [mutant phenotype: PMID 20457904]
- Flt3 acts causally upstream of or within pro-T cell differentiation [mutant phenotype: PMID 7621074]
- Flt3 acts causally upstream of or within positive regulation of type II interferon production [mutant phenotype: PMID 20457904]
- Flt3 acts causally upstream of or within pro-B cell differentiation [mutant phenotype: PMID 7621074]
- Flt3 acts causally upstream of or within positive regulation of protein phosphorylation [genetic interaction: PMID 20360400]
- Flt3 acts causally upstream of or within lymphocyte differentiation [direct assay: PMID 12387740]
- Flt3 acts causally upstream of or within hemopoiesis [sequence orthology: PMID 7507245]
- Flt3 acts causally upstream of or within protein autophosphorylation [direct assay: PMID 8384358]
- Flt3 acts causally upstream of or within positive regulation of interferon-alpha production [mutant phenotype: PMID 20457904]
- Flt3 acts causally upstream of or within spleen development [genetic interaction: PMID 22674806]
- Flt3 acts causally upstream of or within dendritic cell homeostasis [mutant phenotype: PMID 20457904]
- Flt3 acts causally upstream of or within negative regulation of interleukin-6 production [mutant phenotype: PMID 20457904]
- Flt3 has phosphatidylinositol 3-kinase binding [direct assay: PMID 8183574]
- Flt3 has protein binding; input Fiz1 [physical interaction: PMID 20360400]
- Flt3 has protein binding; input Flt3l [physical interaction: PMID 8896402]
- Flt3 has protein binding [physical interaction: PMID 8183574]
- Flt3 has protein tyrosine kinase activity [direct assay: PMID 8384358]
Other statements:
- Flt3 (located in cell surface (part of bone marrow; part of pro-B cell)) [direct assay: PMID 9620281]
- Flt3 (located in cell surface (part of precursor B cell)) [direct assay: PMID 7630197]
- Flt3 (located in external side of plasma membrane (part of stem cell)) [direct assay: PMID 23528453]